ELMO2: pathway-derived functional interactions
Reactome functional interaction network. Organism: Homo sapiens.

- ELMO2 acts on [catalysis] RAC1.
- ELMO2 is functionally linked, without direction, to [same complex, shared input] BCAR1, CD247, CD3G, CRK, FCGR1A, FCGR2A, FCGR3A, HSP90AA1, IGHG1, IGHG2, IGHG3, IGHG4, IGHV, IGHV1-2, IGHV1-46, IGHV1-69, IGHV2-5, IGHV2-70, IGHV3-11, IGHV3-13, IGHV3-23, IGHV3-30, IGHV3-33, IGHV3-48, IGHV3-53, IGHV3-7, IGHV3-9, IGHV4-34, IGHV4-39, IGHV4-59, IGHV7-81, IGKC, IGKV1-12, IGKV1-16, IGKV1-17, IGKV1-33, IGKV1-39, IGKV1-5, IGKV1D-12, IGKV1D-16, IGKV2-29, IGKV2-30, IGKV2D-28, IGKV2D-30, IGKV2D-40, IGKV3-11, IGKV3-15, IGKV3-20, IGKV3D-20, IGKV4-1, IGKV5-2, IGLC1, IGLC2, IGLC3, IGLC6, IGLC7, IGLV, IGLV1-40, IGLV1-44, IGLV1-47, IGLV1-51, IGLV2-11, IGLV2-14, IGLV2-23, IGLV2-8, IGLV3-1, IGLV3-19, IGLV3-21, IGLV3-25, IGLV3-27, IGLV6-57, IGLV7-43, ILK, KDR, PTK2, PXN, RHOG, SHB, SRC, SYK, V1-11, V1-13, V1-16, V1-20, V1-3, V1-5, V1-7, V1-9, V2-11, V2-15, V2-17, V2-19, V2-8, V3-2, V3-3, V3-4, V4-1, V4-2, V4-6, V5-1, V5-4, V5-6, VEGFA.
- ELMO2 is functionally linked, without direction, to [same complex] DOCK1.